EC 3.1.1.1: carboxylesterase (BRENDA) (part 20 of 22)
Reaction: a carboxylic ester + H2O = an alcohol + a carboxylate

Adesioye, F.A.; Makhalanyane, T.P.; Vikram, S.; Sewell, B.T.; Schubert, W.D.; Cowan, D.A. Structural characterization and directed evolution of a novel acetyl xylan esterase reveals thermostability determinants of the carbohydrate esterase 7 family (2018), Appl. Environ. Microbiol., 84, e02695-17 .
Organisms: uncultured bacterium
Crystal structure: purified recombinant wild-type enzyme NaM1, from 0.1 M MES, pH 8.5, with 25% w/v PEG 8000, X-ray diffraction structure determination and analysis at 2.03 A resolution, molecular replacement
Cloning: synthetic construct NaM1, cloned from Namib soil hypolith metagenomic data set, i.e. hypolithome, DNA and amino acid sequence determination and analysis, sequence comparisons and phylogenetic analysis, recombinant expression of N-terminally His6-tagged enzyme in Escherichia coli strain BL21(DE3); synthetic construct NaM2, cloned from Namib soil hypolith metagenomic data set, i.e. hypolithome, DNA and amino acid sequence determination and analysis, sequence comparisons and phylogenetic analysis, recombinant expression of N-terminally His6-tagged enzyme in Escherichia coli strain BL21(DE3)
Purification: recombinant His6-tagged enzyme from Escherichia coli strain BL21(DE3) by cobalt affinity chromatography to over 95% purity
Names used: acetyl xylan esterase; AcXE; Axe1NaM1; Axe1NaM2; Axe1NaM3; CE7 AcXE; NaM1; NaM2; NaM3

Alves, M.; Lamego, J.; Bandeiras, T.; Castro, R.; Tomas, H.; Coroadinha, A.S.; Costa, J.; Simplicio, A.L. Human carboxylesterase 2 studies on the role of glycosylation for enzymatic activity (2016), Biochem. Biophys. Rep., 5, 105-110 .
Organisms: Homo sapiens
Protein: CES2 (O00748)
Inhibitors (-): tunicamycin leads to decreased levels of secreted hCES2, but the enzyme is still active
Function: evolution (carboxylesterases (CES) are a subset of esterases that belong to the alpha/beta hydrolase family); malfunction (mutation of each and both N-glycosylation sites leads to decreased levels of secreted active hCES2. The thermostability of the glycosylation mutants is decreased)
Localisation: extracellular (the enzyme is secreted. Tunicamycin leads to decreased levels of secreted hCES2, but the enzyme is still active. Mutation of each and both N-glycosylation sites leads to decreased levels of secreted active hCES2)
Post-translational modification: glycoprotein (N-glycosylation of hCES2 is relevant for thermostability of the enzyme and also for its in vivo folding or secretion, but is not crucial for enzyme activity. Carboxylesterase 2 (hCES2) is a glycoprotein. Partial or non-glycosylated forms of a secreted form of hCES2 are obtained by three approaches: (i) enzymatic deglycosylation with peptide N-glycosidase F, (ii) incubation with the inhibitor tunicamycin, (iii) site-directed mutagenesis of each or both N-glycosylation sites. Deglycosylated protein does not show a detectable decrease in enzyme activity. The glycans are involved, to some extent, in protein folding in vivo, but removal of glycans does not abrogate the activity of secreted hCES2. Deglycosylation of purified recombinant His10-tagged hCES2 shows a decreased level of detection using the glycoprotein detection method with the deglycosylated bands only being faintly detected probably due to nonspecific binding or to O-glycosylation)
Variants: site-directed mutagenesis is used to replace the asparagine residues in the Asn-X-Ser/Thr sequons, by glutamine thus precluding binding of the sugar moieties to those putative sites. Each or the two potential N-glycosylation sites are mutated resulting in three mutated forms of the protein which lack either the first (p.Asn175Gln,Glyco1), the second (p. Asn340Gln, Glyco2) or both (p.Asn175Gln/Asn340Gln,Glyco1+2) glycosylation sites; N175Q (site-directed mutagenesis, the mutant lacks the first glycosylation site, the mutation reduces the catalytic activity (by 43%) and the thermostability of the enzyme compared to wild-type); N175Q/N340Q (site-directed mutagenesis, the mutant lacks both the glycosylation sites, the mutation reduces the catalytic activity (by 75%) and the thermostability of the enzyme compared to wild-type); N340Q (site-directed mutagenesis, the mutant lacks the second glycosylation site, the mutation reduces the catalytic activity (by 39%) and the thermostability of the enzyme compared to wild-type)
Cloning: CES2, recombinant expression of His10-tagged wild-type and mutant enzymes in HEK-293T cells, the enzyme is secreted to the cell medium
Names used: carboxylesterase 2; CES2; HCE2

Kabeya, T.; Matsumura, W.; Iwao, T.; Hosokawa, M.; Matsunaga, T. Functional analysis of carboxylesterase in human induced pluripotent stem cell-derived enterocytes (2017), Biochem. Biophys. Res. Commun., 486, 143-148 .
Organisms: Homo sapiens
Protein: CES1A1a (Q6LAP9) (CES1A1a (Q6LAP9): CES1A1)
Natural substrates and products: acetylsalicylic acid + H2O -> acetate + salicylate (CES2A1-specific substrate); monoethylglycylxylidine + H2O -> 2,6-xylidene + N-ethylglycine (CES1A-specific substrate)
Substrates and products: 4-nitrophenol acetate + H2O -> 4-nitrophenol + acetate; 4-nitrophenyl acetate + H2O -> 4-nitrophenol + acetate; lidocaine + H2O -> 2,6-xylidine + N,N-diethylglycine (the CES1A substrate lidocaine is metabolized to 2,6-xylidine via a MEGX intermediate); the CES1A substrate lidocaine is metabolized to 2,6-xylidine via a MEGX intermediate, 2,6-xylidine production is greater with the MEGX substrate than with lidocaine
Inhibitors (-): Digitonin (specifically inhibits isozyme CES1A. The metabolism of MEGX to 2,6-xylidine is inhibited by the CES1A inhibitor digitonin in Caco-2 cells); telmisartan (4-nitrophenyl acetate hydrolysis in human iPS cell-derived enterocytes is significantly inhibited by the CES2A1-specific inhibitor telmisartan)
Function: development of a system to evaluate intestinal pharmacokinetics, CES expression and function in human induced pluripotent stem (iPS) cell-derived enterocytes are analyzed. CES2A1 mRNA and protein levels in human iPS cell-derived enterocytes are comparable to Caco-2 cells, whereas CES1A levels are lower in human iPS cell-derived enterocytes compared with Caco-2 cells. The expression and activity of CES isozymes in human iPS cell-derived enterocytes are more similar to the human small intestine compared with Caco-2 cells; physiological function (human carboxylesterase (CES) is a key esterase involved in the metabolism and biotransformation of drugs. Hydrolysis activity in the human small intestine is predominantly mediated by CES2A1 rather than CES1A. In drug development studies, Caco-2 cells are commonly used as a model to predict drug absorption in the human small intestine. But the expression patterns of CES2A1 and CES1A in Caco-2 cells differ from those in the human small intestine); physiological function (human carboxylesterase (CES) is a key esterase involved in the metabolism and biotransformation of drugs. Hydrolysis activity in the human small intestine is predominantly mediated by CES2A1 rather than CES1A. In drug development studies, Caco-2 cells are commonly used as a model to predict drug absorption in the human small intestine. But the expression patterns of CES2A1 and CES1A in Caco-2 cells differ from those in the human small intestine. Hydrolysis levels of the CES2A1-specific substrate aspirin were similar in human iPS cell-derived enterocytes and Caco-2 cells, whereas hydrolysis of the CES1A-specific substrate monoethylglycylxylidine is observed in Caco-2 cells but not in human iPS cell-derived enterocytes)
Source tissue: Caco-2 cell; enterocyte (induced pluripotent stem cell-derived enterocytes); epithelial cell (primary human intestinal epithelial cells); expression patterns of carboxylesterase isozymes CES2A1 and CES1A in Caco-2 cells differ from those in the human small intestine; expression patterns of carboxylesterase isozymes CES2A1 and CES1A in Caco-2 cells differ from those in the human small intestine. Development of a system to evaluate intestinal pharmacokinetics, CES expression and function in human induced pluripotent stem (iPS) cell-derived enterocytes are analyzed. CES2A1 mRNA and protein levels in human iPS cell-derived enterocytes are comparable to Caco-2 cells, whereas CES1A levels are lower in human iPS cell-derived enterocytes compared with Caco-2 cells. The expression and activity of CES isozymes in human iPS cell-derived enterocytes are more similar to the human small intestine compared with Caco-2 cells; pluripotent stem cell (induced pluripotent stem cell); small intestine
pH optimum: 7.4 (assay at)
Temperature optimum: 37 °C (assay at)
Names used: CES; CES1A; CES2A1

Sungkeeree, P.; Toewiwat, N.; Whangsuk, W.; Ploypradith, P.; Mongkolsuk, S.; Loprasert, S. The esterase B from Sphingobium sp. SM42 has the new de-arenethiolase activity against cephalosporin antibiotics (2018), Biochem. Biophys. Res. Commun., 506, 231-236 .
Organisms: Sphingobium sp. SM42
Protein: A0A0C5DFF8
Substrates and products: 4-nitrophenyl acetate + H2O -> 4-nitrophenol + acetate; 4-nitrophenyl butyrate + H2O -> 4-nitrophenol + butyrate; cefazolin + H2O -> ? (67% conversion); cefoperazone + H2O -> (2R)-2-[(4-ethyl-2,3-dioxopiperazinyl)carbonylamino]-2-(4-hydroxyphenyl)acetic acid + 1-methyl-1H-tetrazole-5-thiol + ? (83% conversion); cefotaxime + H2O -> ? (16% conversion); ceftriaxone + H2O -> ? (18% conversion); dibutyl phthalate + H2O -> ?; the enzyme EstB is active towards dibutyl phthalate, and can cleave some small aromatic ring side chains from cephalosporin derivatives. No activity against cephalosporin C and cefixime. EstB catalyzed the cleavage of the C-S bond found in cephalosporin derivatives to release the corresponding free aromatic ring side chains. EstB is active towards short-chain nitrophenyl esters (i.e. 4-nitrophenyl acetate (C2) and 4-nitrophenyl butyrate (C4)) and towards tributyrin. Substrate specificity of the Sphingobium sp. SM42 esteraseB (EstB) towards cephalosporin antibiotics; tributyrin + H2O -> ?
Function: physiological function (esterase B from Sphingobium sp. SM42 exhibits de-arenethiolase activity against cephalosporin antibiotics. It is highly active against the third and first generation cephalosporins, cefoperazone and cefazolin and demonstrates a mild activity towards the third generation drugs, ceftriaxone and cefotaxime. The enzyme is one of two esterases whose genes have been isolated from the dibutyl phthalate (DBP)-degrading soil bacterium Sphingobium sp. SM42)
Subunits: x * 40000, about, sequence calculation
pI: 5.3 (sequence calculation)
Cloning: gene estB, recombinant expression of His-tagged enzyme in Escherichia coli strain DH5alpha
Purification: recombinant His-tagged enzyme from Escherichia coli strain DH5alpha by nickel affinity chromatography
Names used: de-arenethiolase; EstB; esterase B

Weng, Z.M.; Ge, G.B.; Dou, T.Y.; Wang, P.; Liu, P.K.; Tian, X.H.; Qiao, N.; Yu, Y.; Zou, L.W.; Zhou, Q.; Zhang, W.D.; Hou, J. Characterization and structure-activity relationship studies of flavonoids as inhibitors against human carboxylesterase 2 (2018), Bioorg. Chem., 77, 320-329 .
Organisms: Homo sapiens
Protein: CES2 (O00748)
Substrates and products: 3-O-(4-ethylbenzoyl)-3-hydroxyflavone + H2O -> 3-hydroxylflavone + 4-ethylbenzoate
Inhibitors (-): 3',4',7-trihydroxyisoflavone; 3',4'-dihydroxyflavone; 3,6-dihydroxyflavone; 3-hydroxyflavone; 5,6,7-trimethoxybaicalein; 5,6-dihydroxyflavone (a specific hCE2 inhibitor, exhibits reversible, noncompetitive inhibition, 5,6-dihydroxyflavone displays high specificity toward hCE2 over hCE1); 5,7,8-trihydroxyflavone; 5,7-dihydroxyflavone; 5-hydroxy-6-methoxyflavone; 5-hydroxyflavone; 6,7-dihydroxyflavone; 6-hydroxyflavone; 6-methoxyflavone; 7,8-dihydroxyflavone; 7-hydroxyflavone; 7-methoxybaicalein; 8-nitrobaicalein; acacetin; apigenin; apigenin 7-O-methyl ether; baicalein; Calycosin; daidzein; diosmetin; eupatilin; fisetin; galangin; genistein; glycitein; glycitin; herbacetin; hispidulin; isorhamnetin; kaempferol; luteolin; screening of fiftyeight flavonoids for inhibitory effects against hCE2 using a fluorescence-based method. C3 and C6 hydroxy groups are essential for hCE2 inhibition, while O-glycosylation or C-glycosylation lead to the loss of hCE2 inhibition. Among all tested flavonoids, 5,6-dihydroxyflavone display the most potent inhibitory effect against enzyme hCE2. Analysis of the inhibition mechanism of 5,6-dihydroxyflavone by both experimental and docking simulations, structure-inhibition relationships of flavonoids against hCE2, overview. No or poor inhibition by 6,7-dimethoxybaicalein, myricetin, baicalin, wogonoside, apigenin-7-O-glucronide, cynaroside, myricitrin, isovitexin, daidzin, biochanin A, calycosin-7-glucoside, and 3'-hydroxypuerarin; nobiletin; orientin; oroxylin A; oroxyloside A; quercetin; quercetin-3-rhamnoside; scutellarein; scutellarin; tangeretin; vitexin; wogonin
Ki: inhibition kinetics; 0.00428 mM for 5,6-dihydroxyflavone (pH 7.4, 37°C)
IC50: 0.0035 mM for 5,6-dihydroxyflavone (pH 7.4, 37°C); 0.00363 mM for isorhamnetin (pH 7.4, 37°C); 0.00473 mM for apigenin 7-O-methyl ether (pH 7.4, 37°C); 0.00506 mM for 3,6-dihydroxyflavone (pH 7.4, 37°C); 0.00685 mM for eupatilin (pH 7.4, 37°C); 0.00764 mM for hispidulin (pH 7.4, 37°C); 0.01216 mM for wogonin (pH 7.4, 37°C); 0.01279 mM for galangin (pH 7.4, 37°C); 0.01372 mM for fisetin (pH 7.4, 37°C); 0.01457 mM for 6,7-dihydroxyflavone (pH 7.4, 37°C); 0.01569 mM for 7-methoxybaicalein (pH 7.4, 37°C); 0.01885 mM for quercetin (pH 7.4, 37°C); 0.02016 mM for kaempferol (pH 7.4, 37°C); 0.02082 mM for oroxylin A (pH 7.4, 37°C); 0.02112 mM for baicalein (pH 7.4, 37°C); 0.02405 mM for scutellarein (pH 7.4, 37°C); 0.03067 mM for 6-hydroxyflavone (pH 7.4, 37°C); 0.03344 mM for 5-hydroxy-6-methoxyflavone (pH 7.4, 37°C); 0.03473 mM for luteolin (pH 7.4, 37°C); 0.03706 mM for 3',4'-dihydroxyflavone (pH 7.4, 37°C); 0.058 mM for 5,7,8-trihydroxyflavone (pH 7.4, 37°C); 0.07549 mM for 5,7-dihydroxyflavone (pH 7.4, 37°C); 0.08049 mM for nobiletin (pH 7.4, 37°C)
Localisation: microsome
Source tissue: liver
pH optimum: 7.4 (assay at)
Temperature optimum: 37 °C (assay at)
Names used: carboxylesterase 2; HCE2

Shchegolkov, E.V.; Makhaeva, G.F.; Boltneva, N.P.; Lushchekina, S.V.; Serebryakova, O.G.; Rudakova, E.V.; Kovaleva, N.V.; Burgart, Y.V.; Saloutin, V.I.; Chupakhin, O.N.; Bachurin, S.O.; Richardson, R.J. Synthesis, molecular docking, and biological activity of polyfluoroalkyl dihydroazolo[5,1-c][1,2,4]triazines as selective carboxylesterase inhibitors (2017), Bioorg. Med. Chem., 25, 3997-4007 .
Organisms: Sus scrofa
Protein: CES1 (A0A287BBZ0)
Substrates and products: 4-nitrophenyl acetate + H2O -> 4-nitrophenol + acetate
Inhibitors (-): 8-ethyl 3-methyl 4-hydroxy-4-(trifluoromethyl)-1,4-dihydropyrazolo[5,1-c][1,2,4]triazine-3,8-dicarboxylate; diethyl 4-hydroxy-4-(trifluoromethyl)-1,4-dihydroimidazo[5,1-c][1,2,4]triazine-3,8-dicarboxylate; diethyl 4-hydroxy-4-(trifluoromethyl)-1,4-dihydropyrazolo[5,1-c][1,2,4]triazine-3,8-dicarboxylate; ethyl 3-amino-5-(trifluoromethyl)-1,2,4-triazine-6-carboxylate; ethyl 4-hydroxy-4-(trifluoromethyl)-1,4-dihydro[1,2,4]triazolo[5,1-c][1,2,4]triazine-3-carboxylate; ethyl 7-hydroxy-7-(trifluoromethyl)-4,7-dihydrotetrazolo[5,1-c][1,2,4]triazine-6-carboxylate; ethyl-4-hydroxy-7-methyl-4-nonaluorobuthyl-1,4-dihydropyrazolo[5,1-c][1,2,4]triazine-3-carboxylate; ethyl-4-hydroxy-7-methyl-4-trifluoromethyl-1,4-dihydropyrazolo[5,1-c][1,2,4]triazine-3-carboxylate; ethyl-4-hydroxy-7-phenyl-4-nonafluorobutyl-1,4-dihydropyrazolo[5,1-c][1,2,4]triazine-3-carboxylate; ethyl-4-hydroxy-7-phenyl-4-pentafluoroethyl-1,4-dihydropyrazolo[5,1-c][1,2,4]triazine-3-carboxylate; ethyl-4-hydroxy-7-phenyl-4-trifluoromethyl-1,4-dihydropyrazolo[5,1-c][1,2,4]triazine-3-carboxylate; ethyl-7-hydroxy-7-nonafluorobutyl-4,7-dihydrotetrazolo[5,1-c][1,2,4]triazine-6-carboxylate; ethyl-7-hydroxy-7-nonafluorobutyl-4,7-dihydro[1,2,4]triazolo[5,1-c][1,2,4]triazine-6-carboxylate; methyl 4-hydroxy-4-(nonafluorobutyl)-1,4-dihydro[1,2,4]triazolo[5,1-c][1,2,4]triazine-3-carboxylate; methyl 7-(heptafluoropropyl)-7-hydroxy-4,7-dihydrotetrazolo[5,1-c][1,2,4]triazine-6-carboxylate; methyl 7-hydroxy-7-(1,1,2,2-tetrafluoroethyl)-4,7-dihydrotetrazolo[5,1-c][1,2,4]triazine-6-carboxylate; methyl 7-hydroxy-7-(nonafluorobutyl)-4,7-dihydrotetrazolo[5,1-c][1,2,4]triazine-6-carboxylate; methyl-4-hydroxy-7-phenyl-4-nonafluorobutyl-1,4-dihydropyrazolo[5,1-c][1,2,4]triazine-3-carboxylate; methyl-7-hydroxy-7-trifluoromethyl-4,7-dihydrotetrazolo[5,1-c][1,2,4]triazine-6-carboxylate; synthesis, molecular docking, and biological activity of polyfluoroalkyl dihydroazolo[5,1-c][1,2,4]triazines as selective carboxylesterase inhibitors, modelling and docking simulations, tautomeric forms of dihydroazolo[5,1-c][1,2,4]triazines, overview; phenyl 4-(heptafluoropropyl)-4-hydroxy-1,4-dihydro[1,2,4]triazolo[5,1-c][1,2,4]triazine-3-carboxylate; phenyl 7-hydroxy-7-(trifluoromethyl)-4,7-dihydrotetrazolo[5,1-c][1,2,4]triazine-6-carboxylate
IC50: 0.00046 mM for ethyl-4-hydroxy-7-phenyl-4-nonafluorobutyl-1,4-dihydropyrazolo[5,1-c][1,2,4]triazine-3-carboxylate (pH 8.0, 25°C); 0.00083 mM for ethyl-7-hydroxy-7-nonafluorobutyl-4,7-dihydrotetrazolo[5,1-c][1,2,4]triazine-6-carboxylate (pH 8.0, 25°C); 0.00096 mM for methyl-4-hydroxy-7-phenyl-4-nonafluorobutyl-1,4-dihydropyrazolo[5,1-c][1,2,4]triazine-3-carboxylate (pH 8.0, 25°C); 0.00098 mM for ethyl-7-hydroxy-7-nonafluorobutyl-4,7-dihydro[1,2,4]triazolo[5,1-c][1,2,4]triazine-6-carboxylate (pH 8.0, 25°C); 0.00131 mM for methyl 7-hydroxy-7-(nonafluorobutyl)-4,7-dihydrotetrazolo[5,1-c][1,2,4]triazine-6-carboxylate (pH 8.0, 25°C); 0.00144 mM for ethyl-4-hydroxy-7-methyl-4-nonaluorobuthyl-1,4-dihydropyrazolo[5,1-c][1,2,4]triazine-3-carboxylate (pH 8.0, 25°C); 0.00329 mM for methyl 7-(heptafluoropropyl)-7-hydroxy-4,7-dihydrotetrazolo[5,1-c][1,2,4]triazine-6-carboxylate (pH 8.0, 25°C); 0.0036 mM for ethyl 4-hydroxy-4-(trifluoromethyl)-1,4-dihydro[1,2,4]triazolo[5,1-c][1,2,4]triazine-3-carboxylate (pH 8.0, 25°C); 0.0039 mM for ethyl 3-amino-5-(trifluoromethyl)-1,2,4-triazine-6-carboxylate (pH 8.0, 25°C); 0.00391 mM for ethyl-4-hydroxy-7-phenyl-4-pentafluoroethyl-1,4-dihydropyrazolo[5,1-c][1,2,4]triazine-3-carboxylate (pH 8.0, 25°C); 0.0093 mM for diethyl 4-hydroxy-4-(trifluoromethyl)-1,4-dihydropyrazolo[5,1-c][1,2,4]triazine-3,8-dicarboxylate (pH 8.0, 25°C); 0.0107 mM for methyl 4-hydroxy-4-(nonafluorobutyl)-1,4-dihydro[1,2,4]triazolo[5,1-c][1,2,4]triazine-3-carboxylate (pH 8.0, 25°C); 0.0123 mM for methyl 7-hydroxy-7-(1,1,2,2-tetrafluoroethyl)-4,7-dihydrotetrazolo[5,1-c][1,2,4]triazine-6-carboxylate (pH 8.0, 25°C); 0.0136 mM for ethyl 7-hydroxy-7-(trifluoromethyl)-4,7-dihydrotetrazolo[5,1-c][1,2,4]triazine-6-carboxylate (pH 8.0, 25°C); 0.0164 mM for ethyl-4-hydroxy-7-phenyl-4-trifluoromethyl-1,4-dihydropyrazolo[5,1-c][1,2,4]triazine-3-carboxylate (pH 8.0, 25°C); 0.0172 mM for phenyl 7-hydroxy-7-(trifluoromethyl)-4,7-dihydrotetrazolo[5,1-c][1,2,4]triazine-6-carboxylate (pH 8.0, 25°C); 0.0344 mM for diethyl 4-hydroxy-4-(trifluoromethyl)-1,4-dihydroimidazo[5,1-c][1,2,4]triazine-3,8-dicarboxylate (pH 8.0, 25°C); 0.0382 mM for 8-ethyl 3-methyl 4-hydroxy-4-(trifluoromethyl)-1,4-dihydropyrazolo[5,1-c][1,2,4]triazine-3,8-dicarboxylate (pH 8.0, 25°C); 0.0483 mM for ethyl-4-hydroxy-7-methyl-4-trifluoromethyl-1,4-dihydropyrazolo[5,1-c][1,2,4]triazine-3-carboxylate (pH 8.0, 25°C); 0.0534 mM for phenyl 4-(heptafluoropropyl)-4-hydroxy-1,4-dihydro[1,2,4]triazolo[5,1-c][1,2,4]triazine-3-carboxylate (pH 8.0, 25°C); 0.0586 mM for methyl-7-hydroxy-7-trifluoromethyl-4,7-dihydrotetrazolo[5,1-c][1,2,4]triazine-6-carboxylate (pH 8.0, 25°C)
Localisation: microsome
Source tissue: liver
pH optimum: 8 (assay at)
Temperature optimum: 25 °C (assay at)
Names used: CaE; carboxylesterase 1; CES1

Takahashi, M.; Ogawa, T.; Kashiwagi, H.; Fukushima, F.; Yoshitsugu, M.; Haba, M.; Hosokawa, M. Chemical synthesis of an indomethacin ester prodrug and its metabolic activation by human carboxylesterase 1 (2018), Bioorg. Med. Chem. Lett., 28, 997-1000 .
Organisms: Homo sapiens
Protein: CES1 (P23141)
Substrates and products: (1R)-1-phenylpropyl [1-(4-chlorobenzoyl)-5-methoxy-2-methyl-1H-indol-3-yl]acetate + H2O -> ?; (1S)-1-phenylpropyl [1-(4-chlorobenzoyl)-5-methoxy-2-methyl-1H-indol-3-yl]acetate + H2O -> ?; (2R)-butan-2-yl [1-(4-chlorobenzoyl)-5-methoxy-2-methyl-1H-indol-3-yl]acetate + H2O -> ?; (2S)-butan-2-yl [1-(4-chlorobenzoyl)-5-methoxy-2-methyl-1H-indol-3-yl]acetate + H2O -> ?; 2,2-dimethylpropyl [1-(4-chlorobenzoyl)-5-methoxy-2-methyl-1H-indol-3-yl]acetate + H2O -> ?; 2-methylpropyl [1-(4-chlorobenzoyl)-5-methoxy-2-methyl-1H-indol-3-yl]acetate + H2O -> ?; butyl [1-(4-chlorobenzoyl)-5-methoxy-2-methyl-1H-indol-3-yl]acetate + H2O -> ?; synthesis and evaluation of atorvastatin esters as prodrugs metabolically activated by human carboxylesterases, substrate specificity, overview. No activity with tert-butyl [1-(4-chlorobenzoyl)-5-methoxy-2-methyl-1H-indol-3-yl]acetate; S-butyl [1-(4-chlorobenzoyl)-5-methoxy-2-methyl-1H-indol-3-yl]ethanethioate + H2O -> ?
KM: reaction kinetics of the enzyme with atorvastatin esters, overview; 2.1 mM for S-butyl [1-(4-chlorobenzoyl)-5-methoxy-2-methyl-1H-indol-3-yl]ethanethioate (pH and temperature not specified in the publication); 2.9 mM for (1S)-1-phenylpropyl [1-(4-chlorobenzoyl)-5-methoxy-2-methyl-1H-indol-3-yl]acetate (pH and temperature not specified in the publication); 4.4 mM for butyl [1-(4-chlorobenzoyl)-5-methoxy-2-methyl-1H-indol-3-yl]acetate (pH and temperature not specified in the publication); 4.6 mM for 2,2-dimethylpropyl [1-(4-chlorobenzoyl)-5-methoxy-2-methyl-1H-indol-3-yl]acetate (pH and temperature not specified in the publication); 6.5 mM for (1R)-1-phenylpropyl [1-(4-chlorobenzoyl)-5-methoxy-2-methyl-1H-indol-3-yl]acetate (pH and temperature not specified in the publication); 10.1 mM for (2R)-butan-2-yl [1-(4-chlorobenzoyl)-5-methoxy-2-methyl-1H-indol-3-yl]acetate (pH and temperature not specified in the publication); 13.7 mM for 2-methylpropyl [1-(4-chlorobenzoyl)-5-methoxy-2-methyl-1H-indol-3-yl]acetate (pH and temperature not specified in the publication); 48.5 mM for (2S)-butan-2-yl [1-(4-chlorobenzoyl)-5-methoxy-2-methyl-1H-indol-3-yl]acetate (pH and temperature not specified in the publication)
Localisation: microsome
Source tissue: intestine
Names used: hCES1; human carboxylesterase 1

Wang, C.; Qiu, J.; Yang, Y.; Zheng, J.; He, J.; Li, S. Identification and characterization of a novel carboxylesterase (FpbH) that hydrolyzes aryloxyphenoxypropionate herbicides (2017), Biotechnol. Lett., 39, 553-560 .
Organisms: Aquamicrobium sp. FPB-1
Protein: A0A024CDT8 (isolated from a legume field in Jiangsu Province, China)
Natural substrates and products: butyl 2-(4-[[5-(trifluoromethyl)pyridin-2-yl]oxy]phenoxy)propanoate + H2O -> fluazifop-P + butanol; butyl 2-[4-(4-cyano-2-fluorophenoxy)phenoxy]propanoate + H2O -> cyhalofop + butanol; ethyl 2-[4-[(6-chloro-1,3-benzoxazol-2-yl)oxy]phenoxy]propanoate -> fenoxaprop-P + ethanol; ethyl 2-[4-[(6-chloroquinoxalin-2-yl)oxy]phenoxy]propanoate + H2O -> quizalofop-P + ethanol; methyl 2-(4-[[3-chloro-5-(trifluoromethyl)pyridin-2-yl]oxy]phenoxy)propanoate + H2O -> haloxyfop-P + methanol; methyl 2-[4-(2,4-dichlorophenoxy)phenoxy]propanoate + H2O -> diclofop + methanol; the Aquamicrobium strain FPB-1 is capable of efficiently degrading AOPP herbicides
Substrates and products: butyl 2-(4-[[5-(trifluoromethyl)pyridin-2-yl]oxy]phenoxy)propanoate + H2O -> fluazifop-P + butanol (i.e. fluazifop-P-butyl); butyl 2-[4-(4-cyano-2-fluorophenoxy)phenoxy]propanoate + H2O -> cyhalofop + butanol (i.e. cyhalofop-butyl); ethyl 2-[4-[(6-chloro-1,3-benzoxazol-2-yl)oxy]phenoxy]propanoate -> fenoxaprop-P + ethanol (i.e. fenoxaprop-P-ethyl); ethyl 2-[4-[(6-chloroquinoxalin-2-yl)oxy]phenoxy]propanoate + H2O -> quizalofop-P + ethanol (i.e. quizalofop-P-ethyl); methyl 2-(4-[[3-chloro-5-(trifluoromethyl)pyridin-2-yl]oxy]phenoxy)propanoate + H2O -> haloxyfop-P + methanol (i.e. haloxyfop-P-methyl); methyl 2-[4-(2,4-dichlorophenoxy)phenoxy]propanoate + H2O -> diclofop + methanol (i.e. diclofop-methyl); the enzyme hydrolyzes aryloxyphenoxypropionate herbicides, mass spectrometry analysis of metabolite generated during fluazifop-P-butyl degradation by strain FPB-1, overview
Inhibitors (-): Ag+ (inhibits at 0.5-5 mM); Al3+ (inhibits at 0.5-5 mM); Ca2+ (inhibits at 0.5-5 mM); Co2+ (inhibits at 0.5-5 mM); Cr3+ (inhibits at 0.5-5 mM); Cu2+ (inhibits at 0.5-5 mM); Fe2+ (inhibits at 5 mM); Fe3+ (inhibits at 0.5-5 mM); Hg2+ (inhibits at 0.5-5 mM); Li+ (inhibits at 0.5-5 mM); Mg2+ (inhibits at 0.5-5 mM); Mn2+ (inhibits at 0.5-5 mM); poor effect by EDTA at 5 mM; Ni2+ (inhibits at 0.5-5 mM); Pb2+ (inhibits at 0.5-5 mM); Zn2+ (inhibits at 0.5-5 mM)
KM: 0.00032 mM for methyl 2-(4-[[3-chloro-5-(trifluoromethyl)pyridin-2-yl]oxy]phenoxy)propanoate (recombinant His-tagged enzyme, pH 7.0, 37°C); 0.00039 mM for ethyl 2-[4-[(6-chloroquinoxalin-2-yl)oxy]phenoxy]propanoate (recombinant His-tagged enzyme, pH 7.0, 37°C); 0.00039 mM for methyl 2-[4-(2,4-dichlorophenoxy)phenoxy]propanoate (recombinant His-tagged enzyme, pH 7.0, 37°C); 0.00042 mM for ethyl 2-[4-[(6-chloroquinoxalin-2-yl)oxy]phenoxy]propanoate (recombinant His-tagged enzyme, pH 7.0, 37°C); 0.00043 mM for butyl 2-(4-[[5-(trifluoromethyl)pyridin-2-yl]oxy]phenoxy)propanoate (recombinant His-tagged enzyme, pH 7.0, 37°C); 0.00045 mM for butyl 2-[4-(4-cyano-2-fluorophenoxy)phenoxy]propanoate (recombinant His-tagged enzyme, pH 7.0, 37°C)
kcat: 4.17 s-1 for butyl 2-[4-(4-cyano-2-fluorophenoxy)phenoxy]propanoate (recombinant His-tagged enzyme, pH 7.0, 37°C); 4.46 s-1 for butyl 2-(4-[[5-(trifluoromethyl)pyridin-2-yl]oxy]phenoxy)propanoate (recombinant His-tagged enzyme, pH 7.0, 37°C); 5.01 s-1 for ethyl 2-[4-[(6-chloroquinoxalin-2-yl)oxy]phenoxy]propanoate (recombinant His-tagged enzyme, pH 7.0, 37°C); 5.28 s-1 for ethyl 2-[4-[(6-chloroquinoxalin-2-yl)oxy]phenoxy]propanoate (recombinant His-tagged enzyme, pH 7.0, 37°C); 5.92 s-1 for methyl 2-[4-(2,4-dichlorophenoxy)phenoxy]propanoate (recombinant His-tagged enzyme, pH 7.0, 37°C); 6.31 s-1 for methyl 2-(4-[[3-chloro-5-(trifluoromethyl)pyridin-2-yl]oxy]phenoxy)propanoate (recombinant His-tagged enzyme, pH 7.0, 37°C)
kcat/KM: 9266.7 mM-1 s-1 for butyl 2-[4-(4-cyano-2-fluorophenoxy)phenoxy]propanoate (recombinant His-tagged enzyme, pH 7.0, 37°C); 10372.1 mM-1 s-1 for butyl 2-(4-[[5-(trifluoromethyl)pyridin-2-yl]oxy]phenoxy)propanoate (recombinant His-tagged enzyme, pH 7.0, 37°C); 12571.4 mM-1 s-1 for ethyl 2-[4-[(6-chloroquinoxalin-2-yl)oxy]phenoxy]propanoate (recombinant His-tagged enzyme, pH 7.0, 37°C); 12846.2 mM-1 s-1 for ethyl 2-[4-[(6-chloroquinoxalin-2-yl)oxy]phenoxy]propanoate (recombinant His-tagged enzyme, pH 7.0, 37°C); 15179.5 mM-1 s-1 for methyl 2-[4-(2,4-dichlorophenoxy)phenoxy]propanoate (recombinant His-tagged enzyme, pH 7.0, 37°C); 19718.8 mM-1 s-1 for methyl 2-(4-[[3-chloro-5-(trifluoromethyl)pyridin-2-yl]oxy]phenoxy)propanoate (recombinant His-tagged enzyme, pH 7.0, 37°C)
Function: enzyme FpbH contains the catalytic triad formed by Ser100, Asp213, and His239, proposed model of FpbH generated using an alpha/beta-hydrolase template from Rhodopseudomonas palustris strain CGA009, PDB ID 4psu
Subunits: x * 28000, about, recombinant His-tagged enzyme, SDS-PAGE and sequence calculation
pH optimum: 7
pH range: 4-9.5 (activity range, profile overview); 5-8.5 (over 50% of maximal activity within this range)
Temperature optimum: 37 °C
Temperature range: 10-60 °C (activity range, profile overview); 15-50 °C (over 50% of maximal activity within this range)
Cloning: gene fpbH, DNA and amino acid sequence determination and analysis, sequence comparisons and phylogenetic analysis and tree, recombinant expression of His-tagged enzyme in Escherichia coli strain BL21(DE3)
Purification: recombinant His-tagged enzyme from Escherichia coli strain BL21(DE3) by nickel affinity chromatography and dialysis
Application: environmental protection (the catalytic efficiencies (kcat/Km) of Fluazifop-P-butyl carboxylesterase (FpbH) for different AOPP herbicides are higher than those of Cyhalofop-butyl esterase (ChbH) from Pseudomonas azotoformans and Fenoxaprop-ethyl hydrolase (FeH) from Rhodococcus sp.. FpbH differs from previously reported AOPP herbicide carboxylesterases and might be a good candidate enzyme for biodegradation, especially when diclofop-methyl and/or haloxyfop-P-methyl are the dominant pollutants)
Names used: AOPP herbicide carboxylesterase; Fluazifop-P-butyl carboxylesterase; Fluazifop-P-butyl hydrolase (UniProt); FpbH

Wang, L.L.; Lu, X.P.; Smagghe, G.; Meng, L.W.; Wang, J.J. Functional characterization of BdB1, a well-conserved carboxylesterase among tephritid fruit flies associated with malathion resistance in Bactrocera dorsalis (Hendel) (2017), Comp. Biochem. Physiol. C, 200, 1-8 .
Organisms: Bactrocera dorsalis
Protein: A0A034VLA7 (i.e. Dacus dorsalis, a malathion-resistant strain MR and a susceptible strain MS)
Function: evolution (phylogenetic analysis, BdB1 is classified into carboxylesterases clade B); malfunction (RNA interference (RNAi)-mediated knockdown of BdB1 significantly increases malathion susceptibility); physiological function (the well-conserved esterase B1 gene, BdB1, mediates malathion resistance development via gene upregulation with the use of a laboratory selected malathion-resistant strain (MR) of Bactrocera dorsalis. Enzyme BdB1 probably has the function of malathion detoxification)
Source tissue: abdomen; fat body; head; malpighian tubule; midgut (high enzyme content); BdB1 is significantly more abundant in multiple tissues in the malathion-resistant strain, MR. Expression profiles of BdB1 in the MR and MS strains of Bacterocera dorsalis, overview. The transcripts of BdB1 are expressed 8.64fold higher in the whole body, 3.5fold higher in the head, 13.53fold higher in the midgut and 5.56fold higher in the fat body in the MR strain than those in the MS strain; thorax
Variants: gene EST1, encoding BdB, is silenced by RNAi
Cloning: gene EST1, DNA and amino acid sequence determination and analysis, exon-intron organization, sequence comparisons and phylogenetic analysis, quantitative reverse transcription PCR enzyme expression analysis, recombinant expression in Spodoptera frugiperda Sf9 insect cells
Names used: BdB1; Est1; esterase B1

Park, K.M.; Lee, J.H.; Hong, S.C.; Kwon, C.W.; Jo, M.; Choi, S.J.; Kim, K.; Chang, P.S. Selective production of 1-monocaprin by porcine liver carboxylesterase-catalyzed esterification Its enzyme kinetics and catalytic performance (2016), Enzyme Microb. Technol., 82, 51-57 .
Organisms: Sus scrofa
Substrates and products: capric acid + glycerol -> 1-monocaprin + H2O (PLE-catalyzed esterification of capric acid with glycerol in reverse micelles. The most suitable structure of reverse micelles is comprised of isooctane (reaction medium) and bis(2-ethylhexyl) sodium sulfosuccinate ( anionic surfactant) with 0.1 of R-value ([water]/[surfactant]) and 3.0 of G/F-value ([glycerol]/[fatty acid]) for the PLE-catalyzed esterification. PLE mainly produces 1-monocaprin without any other products (di- and/or tricaprins of subsequent reactions). The degree of esterification at equilibrium state (after 4 h from the initiation) is 62.7% under optimum conditions. Method optimization, overview)
Inhibitors (-): cetyltrimethylammonium bromide (complete inhibition); dimyristoylphosphatidylcholine (88% inhibition); dipalmitoylphosphatidylcholine (91.5% inhibition); no inhibition by sodium sulfosuccinate; PEG 6000 (complete inhibition); Triton X-100 (93.6% inhibition)
KM: enzyme kinetics, overview. Michaelis-Menten equation can be calculated from Hanes-Woolf equation; 16.44 mM for capric acid (pH 7.0, 60°C)
Function: evolution (porcine liver carboxylesterase (PLE), with the consensus sequence motif Gly-Glu-Ser-Ala-Gly in its lipolitic active site, belongs to carboxylesterase family as a serine-type esterase)
Source tissue: commercial preparation; liver
pH optimum: 7
Temperature optimum: 60 °C
Organic solvents: Acetone (pH 7.0, 60°C, 2 h, loss of 82% activity); benzene (pH 7.0, 60°C, 2 h, loss of 91.6% activity); cyclohexane (pH 7.0, 60°C, 2 h, loss of 98.7% activity); heptane (pH 7.0, 60°C, 2 h, complete loss of activity); isooctane (pH 7.0, 60°C, 2 h, completely stable); n-hexane (pH 7.0, 60°C, 2 h, complete loss of activity)
Names used: PLE; porcine liver carboxylesterase